Pathway figure: Wnt3 promotes apoptosis in response to Mycobacterium tuberculosis (M
Paper: Activation of the Wnt Pathway by Mycobacterium tuberculosis: A Wnt–Wnt Situation. Tomás Villaseñor, et al. Front Immunol. 2017;8:50. PMC5285348, F6

Caption: Wnt3 promotes apoptosis in response to Mycobacterium tuberculosis (M. tuberculosis) infection. Wnt3 plays a protective role in the M. tuberculosis infection by preventing bacterial dissemination. On one hand, Wnt3 promotes apoptosis in a caspase-dependent manner, while on the other hand inhibits necrosis by promoting glutathione synthase expression (GS) and thus increasing the levels of glutathione (GSH) that in turn results in reduced reactive oxygen species and by inhibiting the PARP/AIF pathway.
